RHEA:45896: ceramide phosphoethanolamine synthase

Enzyme classification: EC 2.7.8.48, ceramide phosphoethanolamine synthase
Equation: CDP-ethanolamine + an N-acyl-sphingoid base = an N-acyl-sphingoid 1-phosphoethanolamine + CMP + H(+)
Left side:
- CDP-ethanolamine [CDP-ethanolamine(1−)]: CHEBI:57876; formula C11H19N4O11P2, charge -1; SMILES Nc1ccn([C@@H]2O[C@H](COP(=O)([O-])OP(=O)([O-])OCC[NH3+])[C@@H](O)[C@H]2O)c(=O)n1
- an N-acyl-sphingoid base [N-acylsphingoid]: CHEBI:83273; formula C4H7NO3R2, charge 0; SMILES [1*][C@@H](O)[C@H](CO)NC([2*])=O
Right side:
- an N-acyl-sphingoid 1-phosphoethanolamine [ceramide phosphoethanolamine zwitterion]: CHEBI:73202; formula C6H13N2O6PR2, charge 0; SMILES *C(=O)N[C@@H](COP(=O)([O-])OCC[NH3+])[C@@H](*)O
- CMP [cytidine 5'-monophosphate(2−)]: CHEBI:60377; formula C9H12N3O8P, charge -2; SMILES Nc1ccn([C@@H]2O[C@H](COP(=O)([O-])[O-])[C@@H](O)[C@H]2O)c(=O)n1
- H(+) [hydron]: CHEBI:15378; formula H, charge 1; SMILES [H+]
Reaction SMILES (left to right): NC1=NC(=O)N([C@@H]2O[C@H](COP(=O)([O-])OP(=O)([O-])OCC[NH3+])[C@@H](O)[C@H]2O)C=C1.[1*][C@@H](O)[C@H](CO)NC([2*])=O>>*C(=O)N[C@@H](COP(=O)([O-])OCC[NH3+])[C@@H](*)O.NC1=NC(=O)N([C@@H]2O[C@H](COP(=O)([O-])[O-])[C@@H](O)[C@H]2O)C=C1.[H+]
Status: approved, chemically balanced.
Gene Ontology function: GO:0002950 ceramide phosphoethanolamine synthase activity
Cross-references: MetaCyc RXN-23273
General form of 1 reaction(s):
- CDP-ethanolamine + an N-acylsphing-4-enine = an N-acylsphing-4-enine 1-phosphoethanolamine + CMP + H(+) (RHEA:45892)

Enzymes curated in Swiss-Prot (1 proteins, 1 organisms):
- Drosophila melanogaster (Fruit fly): Cpes, Ceramide phosphoethanolamine synthase (O77475; experimental; PMID:23449981)

Literature: PMID:23449981
